Organism: Homo sapiens

Regulation collected from pathway and interaction resources:
PRKCE (Protein kinase C epsilon type) acts on [this gene product] [PhosphoSite, iPTMnet; PMID 15845768]
HNF1A (Hepatocyte nuclear factor 1-alpha) induces transcription of [this gene product] [ExTRI, NTNU.Curated, TFactS, TRRUST, DoRothEA confidence D; PMID 10908299, 20406851]
HNF4A (Hepatocyte nuclear factor 4-alpha) induces transcription of [this gene product] [ExTRI, GEREDB, TRRUST, DoRothEA confidence D; PMID 15470081, 20406851]
HNF1B (Hepatocyte nuclear factor 1-beta) induces transcription of [this gene product] [TFactS; PMID 10908299]
Small molecules without a cited paper, each acts on [this gene product]: 6450551 [CancerDrugsDB]
Phosphorylation at Ser432 by PRKCE [PhosphoSite]

Intercellular roles and location: intracellular, transmembrane

Target: UGT1A7
Identifier: Q9HAW7
Protein name: UDP-glucuronosyltransferase 1A7